Schematic of DNA damage response to double strand breaks
Genetic Causes of Microcephaly and Lessons for Neuronal Development. Edward C. Gilmore, et al. Wiley Interdiscip Rev Dev Biol. ;2(4):461-478. PMC3767923, F6

Schematic of DNA damage response to double strand breaks. After a double strand break occurs ATM is activated via interaction with the MRN (MRE11A-RAD50-NBN (NBS1) complex. After ATM is activated it establishes a very broad cascade of second messengers (including the MRN complex) to perform a varieties of cellular functions. Progression of the cell cycle is arrested. This is thought to help prevent the propagation of the DNA damage and allow time for repair. Arrest of the cell cycle involves interaction with the cyclin dependent kinase machinery and potentially the centrosome as well. In addition, apoptotic response pathways related to TP53 (p53) are activated permitting the cell to initiate programmed cell death if the level of DNA damage is severe, but much remains to be determined as to how these decisions are made 178. Finally, the proteins that will perform the DNA repair are attracted to the site of damage break. Abnormalities in genes involved in the non-homologous end-joining pathway leads to microcephaly in humans including LIG4, NHEJ and PNKP and an analogous phenotype in mice Lig4 , , Xrcc4 , Xrcc6 (Ku70)/Xrcc5 (Ku80), or Prkdc (DNA-PKcs) .

Text mining of the figure suggests these Homo sapiens genes: ATM, NHEJ1, LIG4, PRKDC, XRCC4, XRCC6, XRCC5, PNKP
